A KEGG ortholog group

[Functional classification]
KEGG Orthology (KO) > Brite Hierarchies > Protein families: genetic information processing > Translation factors
Enzymes > 3. Hydrolases > 3.1  Acting on ester bonds > 3.1.1  Carboxylic-ester hydrolases > 3.1.1.29  peptidyl-tRNA hydrolase
Translation factors > Eukaryotic type > Release factors
Translation factors > Prokaryotic type > Release factors

Name of this ortholog: peptidyl-tRNA hydrolase, PTH1 family
KEGG ortholog K01056
Symbol: PTH1, PTRH1, pth, spoVC
EC: 3.1.1.29

[Genes in model organisms]
Homo sapiens (human): PTRH1
Mus musculus (house mouse): Ptrh1
Saccharomyces cerevisiae (budding yeast): PTH1
Arabidopsis thaliana (thale cress): AT1G18440, AT5G16140, AT5G19830, AT5G38290
Escherichia coli K-12 MG1655: pth
Bacillus subtilis subsp. subtilis 168: pth
Rattus norvegicus (rat): Ptrh1
Danio rerio (zebrafish): ptrh1
Schizosaccharomyces pombe (fission yeast): pth1
Oryza sativa japonica (Japanese rice): M-PTH, 4332828, 4339520
Mycobacterium tuberculosis H37Rv: pth
Pseudomonas aeruginosa PAO1: PA4672
Synechocystis sp. PCC 6803: pth

[Cross-references]
COG: COG0193
GO: 0004045

[References]
Das G and Varshney U. Peptidyl-tRNA hydrolase and its critical role in protein biosynthesis. Microbiology 152:2191-5 (2006) doi:10.1099/mic.0.29024-0
Singh NS and Varshney U. A physiological connection between tmRNA and peptidyl-tRNA hydrolase functions in Escherichia coli. Nucleic Acids Res 32:6028-37 (2004) doi:10.1093/nar/gkh924
